5-hydroxy-gamma-coniceine (cpd34013) in ModelSEED biochemistry

formula C8H15NO, charge 0, mass 141.213; SMILES CCCC1CCC(O)C=N1; InChIKey BVUWSAIHNBMOAG-UHFFFAOYSA-N

MetaCyc CPD-14516

Formed in:
- Acceptor + pseudo-conhydrine <=> H+ + Donor-H2 + 5-hydroxy-gamma-coniceine (rxn41019, EC 1.5.5.-)
- O2 + gamma-Coniceine + Donor-H2 <=> H2O + H+ + Acceptor + 5-hydroxy-gamma-coniceine (rxn46821)